MNXR123336: RXN0-6938.c

Reaction: H(+) + Fe(III)-[N-(2,3-dihydroxybenzoyl)-L-serine]3 = Fe(III)-enterobactin + H2O
Mass and charge balanced.
Compounds:
- H(+) (MNXM1; mnx:PROTON), H, charge 1, SMILES [H+]
- Fe(III)-[N-(2,3-dihydroxybenzoyl)-L-serine]3 (MNXM727046; chebi:143011), C30H22FeN3O16, charge -4, SMILES O=C1N[C@H](C(=O)[O-])COC(=O)[C@@H]2COC(=O)[C@H](CO)NC(=O)C3=C4O[Fe-3]56(OC7=CC=CC1=C7O5)(OC4=CC=C3)OC1=CC=CC(=C1O6)C(=O)N2
- Fe(III)-enterobactin (MNXM730708; chebi:28199), C30H21FeN3O15, charge -3, SMILES O=C1N[C@H]2COC(=O)[C@@H]3COC(=O)[C@H](COC2=O)NC(=O)C2=C4O[Fe-3]56(OC7=CC=CC1=C7O5)(OC1=CC=CC(=C1O6)C(=O)N3)OC4=CC=C2
- H2O (WATER; mnx:WATER), H2O, charge 0, SMILES [H]O[H]
EC numbers: 3.1.1.v

The same reaction in each source database:
- MetaCyc RXN0-6938: iron(III)-enterobactin complex + H2O => iron(III)-[N-(2,3-dihydroxybenzoyl)-L-serine trimer] complex + H+
- Rhea 59256: Fe(III)-enterobactin + H2O = Fe(III)-[N-(2,3-dihydroxybenzoyl)-L-serine]3 + H(+)
- ModelSEED rxn26460 (RXN0-6938.c): H2O + ferric enterobactin = H+ + ferric 2,3-dihydroxybenzoylserine
